Caption: QA biosynthetic pathway in NLL and classification of QAs into core and esterified QAs. QAs are synthesized from l-lysine, which is decarboxylated by LDC to yield cadaverine. In turn, cadaverine is oxidatively deaminated to ∆1-piperideine by CAO. Three ∆1-piperideine molecules are then joined to form a four-ring, putative di-iminium intermediate from which all core QAs are thought to be derived []. The simplest QAs that accumulate in NLL are lupanine and isolupanine. These two QAs can be converted to angustifoline and isoangustifoline via ring opening with loss of one carbon or to 13-hydroxylupanine and 13-hydroxyisolupanine via hydroxylation. Altogether, these six compounds constitute the main core QAs in NLL. Additionally, acyltransferases (ATs) can conjugate 13-hydroxylupanine to various acyl-CoA derivatives to form an array of esterified QAs. Abbreviations: LDC, lysine decarboxylase; CAO, copper amine oxidase; ATs, 13-hydroxylupanine O-acyltransferases. Plain and dashed arrows indicate, respectively, characterized and predicted steps. The (R) and (S) labels refer to the absolute configuration at the carbon atom marked with the wavy bond. †These isomers were analyzed together as a single compound. ‡Only one of these isomer pairs accumulates in the leaves of NLL cv. Oskar; we did not determine which one
Paper: Development and application of a virus-induced gene silencing protocol for the study of gene function in narrow-leafed lupin. Davide Mancinotti, et al. Plant Methods. 2021;17:131. PMC8714437, F3
Pathway figure: Development and application of a virus-induced gene silencing protocol for the study of gene function in narrow-leafed lupin
